Text mining of the figure suggests these Homo sapiens genes: ORAI1, PLCG1, TRAF6, NFATC1, TRAF3

Caption: Sophisticated osteoclast regulatory network in physiological and aging condition. The osteoclasogenesis is governed by numerous signaling pathways. The binding of RANKL to RANK facilitates the recruitment of TRAF6, which then triggers various downstream signaling pathways, including NF‐κB, MAPK, PI3K‐AKT, and the calcium signaling pathway. These pathways, in turn, influence transcription factors like NFATc1 and AP‐1, subsequently promoting the expression of genes related to osteoclastogenesis. AP1, activator protein‐1; IKKα, inhibitor of NF‐κB kinase subunit α; IKKβ, inhibitor of NF‐κB kinase subunit β; ITAM, immunoreceptor tyrosine‐based activation motif; MAPK, mitogen‐activated protein kinases; NEMO, NF‐κB essential modulator; NFATc1, nuclear factor of activated T cells 1; NF‐κB, nuclear factor kappa B; NIK, NF‐κB‐inducing kinase; OPG, osteoprotegerin; P2XR, purinergic ionotropic receptor; PI3K, phosphoinositide 3‐kinase; RANK, receptor activation of NF‐κB; RANKL, receptor activation of NF‐κB ligand; RyR, ryanodine receptor; SASP, senescence‐associated secretory phenotype; SERCA, Sarco/endoplasmic reticulum Ca2+ ATPase; TLR, toll‐like receptor; TRAF3, tumor necrosis factor receptor‐associated factor 3; TRAF6, tumor necrosis factor receptor‐associated factor 6; TRPC, transient receptor potential channel; VGCC, voltage‐gated Ca2+ channel.
Paper: Osteoclasts and osteoarthritis: Novel intervention targets and therapeutic potentials during aging. Haojue Wang, et al. Aging Cell. 2024 Apr;23(4):e14092. PMC11019147, F1
Pathway figure: Osteoclasts and osteoarthritis: Novel intervention targets and therapeutic potentials during aging
